RNU6-667P (Homo sapiens): relations recorded in Comparative Toxicogenomics Database

RNU6-667P is affected by Glyphosate [PMID 28711546].